Pathway figure: Metabolic plasticity in pancreatic ductal adenocarcinoma progression and response to treatment
Paper: Metabolic plasticity in pancreatic ductal adenocarcinoma progression and response to treatment. Jiarui Ma, et al. Mol Cancer. 2026;25(NA). PMC13085771, F2
Possible Homo sapiens genes, matched automatically to the figure's text: TP53, KRAS, PGK1, SMAD4, TIGAR, PON2, NOX4, LDHA, MTOR, FASN, MYD88, TFEB, TFE3, PSC

Caption: Overview of Metabolic Adaptation in PDAC: The schematic illustrates four key interconnected mechanisms of metabolic reprogramming that support PDAC progressionA Genetic drivers: Oncogenic mutations and loss of tumor suppressors cooperatively orchestrate a pro-glycolytic state. Mutant KRAS activates PI3K–AKT–mTOR signaling and promotes the Warburg effect, whereas loss of TP53, SMAD4, and CDKN2A removes inhibitory brakes on glycolysis and enhances NADPH production to fuel anabolic growthB Microenvironmental adaptation: The hypoxic and nutrient-poor TME induces HIF-1α, which amplifies glycolytic flux. This process is further driven by altered microbiota, which generate metabolites that directly influence host cell metabolism and enhance glycolytic pathways. The resulting lactate production and export acidifies the TME, fostering an immunosuppressive niche that promotes immune evasion and cancer cell survivalC Stromal metabolic crosstalk: Metabolic symbiosis between cancer-associated fibroblasts (CAFs) and PDAC cells is depicted. This cross-talk, involving the exchange of metabolites such as amino acids, lipids, and byproducts, creates a synergistic ecosystem that fuels tumor progression. Key integrated pathways include the serine-glycine-one-carbon (SGOC) cycle and lipid metabolismD Nutrient scavenging pathways such as autophagy (including lipophagy) and macropinocytosis are activated to degrade intracellular components and engulf extracellular proteins, providing essential biomolecules to sustain biosynthesis and energy production. This process is regulated by signals such as IPO8 that link nutrient sensing to transcriptional programs, ensuring metabolic flexibility. (CDKN2A: Cyclin Dependent Kinase Inhibitor 2 A, Rb: Retinoblastoma, KRAS: Kirsten Rat Sarcoma, PI3K: Phosphatidylinositol 3-Kinase, AKT: v-Akt Murine Thymoma Viral Oncogene Homolog (Protein Kinase B), mTOR: Mechanistic (Mammalian) Target of Rapamycin, TP53: Tumor Protein p53,TIGAR: TP53-Induced Glycolysis and Apoptosis Regulator, PGK1: Phosphoglycerate Kinase 1,SMAD4: Mothers Against Decapentaplegic Homolog 4,LDHA: Lactate Dehydrogenase A, NOX4: NADPH Oxidase 4,NADH: Nicotinamide Adenine Dinucleotide, TCA: Tricarboxylic Acid (cycle), IL-6: Interleukin-6,MDSC: Myeloid-Derived Suppressor Cell, Treg: Regulatory T Cell, DC: Dendritic Cell, Th2: T Helper 2,HIF-1α: Hypoxia-Inducible Factor 1-Alpha, CAF: Cancer-Associated Fibroblast, PPP: Pentose Phosphate Pathway, HBP: Hexosamine Biosynthesis Pathway, GS: Glutamine Synthetase, MCT1: Monocarboxylate Transporter 1,FASN: Fatty Acid Synthase, FATP1: Fatty Acid Transport Protein 1,Met: Methionine, THF: Tetrahydrofolate, OXPHOS: Oxidative Phosphorylation, MiT/TFE: Microphthalmia/Transcription Factor E (family), ULK: Unc-51-Like Kinase (ULK complex)). This figure is generated using BioRender.com
